FPR3 (formyl peptide receptor 3)
Signalling relations curated in SPIKE. Organism: Homo sapiens.

Member of: Rhodopsin-gamma (family)